Sulfatase and aromatase pathway
Homo sapiens pathway, WikiPathways WP5368
Classified as: ovary epithelial cancer; cancer pathway; disease pathway; sex steroids signaling pathway; steroid biosynthetic pathway

The intratumoral production of estradiol-17beta (E2) from circulating steroid hormone precursors plays an essential role in estrogen-related breast and epithelial ovarian cancer (EOC). There are two possible pathways producing E2, one being the sulfatase pathway starting from estrone sulfate, and one being the aromatase pathway which starts with DHEA-S. Both routes rely on two crucial enzymes: STS for estrogen activation and SULT1E1 for inactivation. Research indicates that an increased STS expression and E2 production is associated with cancer progression. However, sulfonation of E2 via SULT1E1 not only reduces proliferative effects of estrogens on hormone-sensitive tumor cells, but also generates water-soluble estrogen sulfates consequently leading to an increased excretion of sulfonated E2. This helps preventing a metabolic activation of the hormone into potentially mutagenic catechol metabolites. Thus, targeting estrogen-modifying enzymes is a potential endocrine therapy strategy for patients with estrogen-sensitive EOC.

This pathway is based on Figure 1 from: Mungenast, F., Aust, S., Vergote, I., Vanderstichele, A., Sehouli, J., Braicu, E., Mahner, S., Castillo‑Tong, D. C., Zeillinger, R., Thalhammer, T."Clinical significance of the estrogen-modifying enzymes steroid sulfatase and estrogen sulfotransferase in epithelial ovarian cancer". Oncology Letters 13, no. 6 (2017): 4047-4054. https://doi.org/10.3892/ol.2017.5969

How the pathway is wired:
- estrone sulphate leads to estrone sulphate (catalysed by (SLCO1B1, SLCO1B3, SLCO4A1, SLCO2B1, SLCO4C1, SLCO1A2))
- estrone sulphate is converted to estrone (catalysed by STS)
- estrone + NADH dianion is converted to Estradiol-17beta + NAD anion (catalysed by HSD17B1)
- estrone + PAPS(4-) is converted to estrone sulphate + PAP (catalysed by SULT1E1; Rhea 15973)
- Estradiol-17beta leads to Estradiol-17beta [nucleus]
- Estradiol-17beta + PAPS(4-) is converted to estradiol 3-sulphate + PAP (catalysed by SULT1E1; Rhea 51076)
- Estradiol-17beta + NAD anion is converted to estrone + NADH dianion (catalysed by HSD17B2)
- Estradiol-17beta [nucleus] binds (ESR2, ESR1)
- estradiol 3-sulphate is converted to Estradiol-17beta (catalysed by STS)
- DHEA-S leads to DHEA-S (catalysed by (SLCO1A2, SLCO1B1, SLCO1B3, SLCO2B1))
- DHEA-S is converted to DHEA (catalysed by STS)
- DHEA is converted to Androstenedione (catalysed by HSD3B1)
- DHEA + PAPS(4-) is converted to DHEA-S + PAP (catalysed by SULT1E1; Rhea 51216)
- Androstenedione + NADPH tetraanion is converted to testosterone + NADP trianion (catalysed by HSD17B3)
- testosterone is converted to Estradiol-17beta (catalysed by CYP19A1)

Members (15): SULT1E1, STS, HSD17B1, HSD3B1, SLCO1B1, SLCO1B3, HSD17B2, SLCO4A1, ESR2, CYP19A1, SLCO2B1, ESR1, HSD17B3, SLCO1A2, SLCO4C1

Compounds: NADH dianion (CHEBI:57945), estrone (CHEBI:17263), estradiol 3-sulphate (CHEBI:4866), NAD anion (CHEBI:57540), Estradiol-17beta (CHEBI:16469), NADPH tetraanion (CHEBI:57783), DHEA-S (CHEBI:16814), PAP (ChEBI 58343), DHEA (CHEBI:28689), PAPS(4-) (CHEBI:58339), Androstenedione (CHEBI:16422), NADP trianion (CHEBI:58349), estrone sulphate (CHEBI:17474), testosterone (CHEBI:17347)

Diagram labels: Aromatase pathway; Sulfatase pathway
Notes on components:
- PAP: Adenosine 3',5'-bismonophosphate
References:
- Secky L et al. (2013) The sulfatase pathway for estrogen formation: targets for the treatment and diagnosis of hormone-associated tumors. J Drug Deliv. PMID 23476785
- Mungenast F et al. (2017) Clinical significance of the estrogen-modifying enzymes steroid sulfatase and estrogen sulfotransferase in epithelial ovarian cancer. Oncol Lett. PMID 28588698